m-(N,N,N-trimethylammonio)trifluoroacetophenone
Equus caballus, Comparative Toxicogenomics Database, MeSH C111602

M-(N,N,N-trimethylammonio)trifluoroacetophenone results in decreased activity of protein:
- BCHE (PMID 23279886)
